OR2K2 (Homo sapiens): relations recorded in Comparative Toxicogenomics Database

OR2K2 is affected by 2-palmitoylglycerol [PMID 37199045]; Lactic Acid [PMID 30851411]; aristolochic acid A [PMID 33212167]; cadmium atom [PMID 35301059].